# IFT88
Organism: Homo sapiens
Identifier: Q13099
Protein name: Intraflagellar transport protein 88 homolog

Regulation collected from pathway and interaction resources:
1. OFD1 (Centriole and centriolar satellite protein OFD1) activates IFT88 [SIGNOR; PMID 20230748]
2. hsa-miR-548c-5p targets the mRNA of IFT88 [ncRDeathDB; PMID 23077462]
3. Binding partners, no direction known: PRRC2A [HPRD, SPIKE; PMID 14667819, 16713569]

Intercellular roles and location: intracellular